Organism: Paramyrothecium roridum NRRL 2183
Core enzymes: NRPS

Genes, in cluster order
- prhalA (UMZ45380.1; 6647 aa, +): nonribosomal peptide synthetase PrHalA
- prhalB (UMZ45381.1; 235 aa, +): hypothetical protein PrHalB
- prhalC (UMZ45382.1; 320 aa, +): hypothetical protein PrHalC
- prhalD (UMZ45383.1; 542 aa, -): major facilitator superfamily transporter PrHalD
- prhalE (UMZ45384.1; 390 aa, -): aminotransferase PrHalE
- prhalF (UMZ45385.1; 348 aa, +): methyltransferase PrHalF
- prhalG (UMZ45386.1; 392 aa, +): peptidase PrHalG
- prhalH (UMZ45387.1; 214 aa, -): acetate transporter PrHalH
- prhalI (UMZ45388.1; 244 aa, +): cyanamide hydratase PrHalI
- prhalJ (UMZ45389.1; 506 aa, +): transcription factor PrHalJ
- prhalK (UMZ45390.1; 364 aa, -): alkanesulfonate monoxygenase PrHalK

References: PMID 35288678, doi:10.1038/s41429-022-00517-7

The cluster makes halovir I (FunBGCs FBGC00583).